TSC3, Tsc3p (Saccharomyces cerevisiae S288c)
============================================

Lipid-related gene in the LIPID MAPS Proteome Database (LMP007383). Gene ID 852350. UniProt Q3E790.

Synonyms: -
Function: Stimulates the activity of serine palmitoyltransferase (SPT).
Subcellular Location: Endoplasmic reticulum membrane {ECO:0000269 PubMed:10713067, ECO:0000269 PubMed:14562095}; Single-pass membrane protein {ECO:0000269 PubMed:10713067, ECO:0000269 PubMed:14562095}.
Subcellular Location: Endoplasmic reticulum membrane ; Single-pass membrane protein {ECO:0000269 PubMed:10713067, ECO:0000269 PubMed:14562095}.
Subunit: Interacts with the serine palmitoyltransferase complex LCB1-LCB2. Component of the SPOTS complex, at least composed of LCB1/2 (LCB1 and/or LCB2), ORM1/2 (ORM1 and/or ORM2), SAC1 and TSC3
Subunit: Interacts with the serine palmitoyltransferase complex LCB1-LCB2. Component of the SPOTS complex, at least composed of LCB1/2 (LCB1 and/or LCB2), ORM1/2 (ORM1 and/or ORM2), SAC1 and TSC3. {ECO:0000269 PubMed:10713067, ECO:0000269 PubMed:20182505}.
GO function: enzyme activator activity (IDA)
GO process: 3-keto-sphinganine metabolic process (IPI); positive regulation of catalytic activity (IDA); sphingolipid biosynthetic process (IMP)
GO component: integral component of membrane (IEA); SPOTS complex (IDA)